Possible Homo sapiens genes, matched automatically to the figure's text: TYK2, JAK3, JAK2, JAK1, STAT3, HRAS, KRAS, MAPK1, PTPN11, NRAS, MAPK3

Caption: Schematic diagram of dual-signaling pathways regulated by Shp2. In normal physiological conditions, Stat3 activity is under the positive and negative regulation of Janus kinases and Shp2, respectively (A). Shp2 gain-of-function mutations lead to the hyperactivation of the RAS/ERK signaling pathway and the excessive inactivation of Stat3, which synergistically promotes the pathogenesis of Noonan syndrome and/or JMML (B).
Paper: Negative Regulation of Stat3 by Activating PTPN11 Mutants Contributes to the Pathogenesis of Noonan Syndrome and Juvenile Myelomonocytic Leukemia. Wenjun Zhang, et al. J Biol Chem. 2009 Aug 14;284(33):22353-22363. PMC2755958, F7
Pathway figure: Dual-signaling pathways regulated by Shp2
